Complex: NELL2-ROS1 complex
Species: Homo sapiens
Database: CORUM
Description: NELL2 specifically interacts with its receptor tyrosine kinase ROS1. Upon stimulation by NELL2, ROS1 activates signaling pathways to induce luminal epithelial cell differentiation in the initial segment (IS) region and the expression of various genes including beta-defensins, lipocalins, CRES/cystatins, proteases, and other secreted proteins essential for sperm maturation.
Functions: spermatogenesis
Cell line: in vitro system, 293-F cells transfected with human NELL2
Purification: affinity chromatography technology; pull down
Reference: PMID 38169386

Subunits (2):
- ROS1 (ROS proto-oncogene 1, receptor tyrosine kinase): Proto-oncogene tyrosine-protein kinase ROS
- NELL2 (neural EGFL like 2): Protein kinase C-binding protein NELL2
